# Casein kinase I isoform beta (gene CSNK1B, UniProt P35507, BMDBP01153)

Organism: Bos taurus
Type: enzyme
EC: 2.7.11.1
General function: Involved in ATP binding
Specific function: Casein kinases are operationally defined by their preferential utilization of acidic proteins such as caseins as substrates. It can phosphorylate a large number of proteins. Participates in Wnt signaling (By similarity).

## Associated metabolites
ADP